isobutyl alcohol (part 3 of 4)
Homo sapiens, Comparative Toxicogenomics Database, MeSH C040507

- [[Gasoline co-treated with isobutyl alcohol] results in increased abundance of [Particulate Matter co-treated with Polycyclic Aromatic Hydrocarbons]] which results in decreased expression of MRPL32 mRNA (PMID 29432896)
- [[Gasoline co-treated with isobutyl alcohol] results in increased abundance of [Particulate Matter co-treated with Polycyclic Aromatic Hydrocarbons]] which results in decreased expression of MRPL35 mRNA (PMID 29432896)
- [[Gasoline co-treated with isobutyl alcohol] results in increased abundance of [Particulate Matter co-treated with Polycyclic Aromatic Hydrocarbons]] which results in decreased expression of MRPS18C mRNA (PMID 29432896)
- [[Gasoline co-treated with isobutyl alcohol] results in increased abundance of [Particulate Matter co-treated with Polycyclic Aromatic Hydrocarbons]] which results in decreased expression of MRPS21 mRNA (PMID 29432896)
- [[Gasoline co-treated with isobutyl alcohol] results in increased abundance of [Particulate Matter co-treated with Polycyclic Aromatic Hydrocarbons]] which results in decreased expression of MSH3 mRNA (PMID 29432896)
- [[Gasoline co-treated with isobutyl alcohol] results in increased abundance of [Particulate Matter co-treated with Polycyclic Aromatic Hydrocarbons]] which results in decreased expression of MT1X mRNA (PMID 29432896)
- [[Gasoline co-treated with isobutyl alcohol] results in increased abundance of [Particulate Matter co-treated with Polycyclic Aromatic Hydrocarbons]] which results in decreased expression of MT2A mRNA (PMID 29432896)
- [[Gasoline co-treated with isobutyl alcohol] results in increased abundance of [Particulate Matter co-treated with Polycyclic Aromatic Hydrocarbons]] which results in decreased expression of MTFR2 mRNA (PMID 29432896)
- [[Gasoline co-treated with isobutyl alcohol] results in increased abundance of [Particulate Matter co-treated with Polycyclic Aromatic Hydrocarbons]] which results in decreased expression of MTIF3 mRNA (PMID 29432896)
- [[Gasoline co-treated with isobutyl alcohol] results in increased abundance of [Particulate Matter co-treated with Polycyclic Aromatic Hydrocarbons]] which results in decreased expression of MTURN mRNA (PMID 29432896)
- [[Gasoline co-treated with isobutyl alcohol] results in increased abundance of [Particulate Matter co-treated with Polycyclic Aromatic Hydrocarbons]] which results in decreased expression of MVD mRNA (PMID 29432896)
- [[Gasoline co-treated with isobutyl alcohol] results in increased abundance of [Particulate Matter co-treated with Polycyclic Aromatic Hydrocarbons]] which results in increased expression of MYADM mRNA (PMID 29432896)
- [[Gasoline co-treated with isobutyl alcohol] results in increased abundance of [Particulate Matter co-treated with Polycyclic Aromatic Hydrocarbons]] which results in increased expression of MYH9 mRNA (PMID 29432896)
- [[Gasoline co-treated with isobutyl alcohol] results in increased abundance of [Particulate Matter co-treated with Polycyclic Aromatic Hydrocarbons]] which results in decreased expression of MYL6 mRNA (PMID 29432896)
- [[Gasoline co-treated with isobutyl alcohol] results in increased abundance of [Particulate Matter co-treated with Polycyclic Aromatic Hydrocarbons]] which results in decreased expression of MYL6B mRNA (PMID 29432896)
- [[Gasoline co-treated with isobutyl alcohol] results in increased abundance of [Particulate Matter co-treated with Polycyclic Aromatic Hydrocarbons]] which results in increased expression of MYL9 mRNA (PMID 29432896)
- [[Gasoline co-treated with isobutyl alcohol] results in increased abundance of [Particulate Matter co-treated with Polycyclic Aromatic Hydrocarbons]] which results in increased expression of MYO1B mRNA (PMID 29432896)
- [[Gasoline co-treated with isobutyl alcohol] results in increased abundance of [Particulate Matter co-treated with Polycyclic Aromatic Hydrocarbons]] which results in decreased expression of MZF1 mRNA (PMID 29432896)
- [[Gasoline co-treated with isobutyl alcohol] results in increased abundance of [Particulate Matter co-treated with Polycyclic Aromatic Hydrocarbons]] which results in increased expression of MZT2A mRNA (PMID 29432896)
- [[Gasoline co-treated with isobutyl alcohol] results in increased abundance of [Particulate Matter co-treated with Polycyclic Aromatic Hydrocarbons]] which results in decreased expression of NASP mRNA (PMID 29432896)
- [[Gasoline co-treated with isobutyl alcohol] results in increased abundance of [Particulate Matter co-treated with Polycyclic Aromatic Hydrocarbons]] which results in decreased expression of NAV2 mRNA (PMID 29432896)
- [[Gasoline co-treated with isobutyl alcohol] results in increased abundance of [Particulate Matter co-treated with Polycyclic Aromatic Hydrocarbons]] which results in decreased expression of NCAPD2 mRNA (PMID 29432896)
- [[Gasoline co-treated with isobutyl alcohol] results in increased abundance of [Particulate Matter co-treated with Polycyclic Aromatic Hydrocarbons]] which results in increased expression of NDRG1 mRNA (PMID 29432896)
- [[Gasoline co-treated with isobutyl alcohol] results in increased abundance of [Particulate Matter co-treated with Polycyclic Aromatic Hydrocarbons]] which results in decreased expression of NDUFA12 mRNA (PMID 29432896)
- [[Gasoline co-treated with isobutyl alcohol] results in increased abundance of [Particulate Matter co-treated with Polycyclic Aromatic Hydrocarbons]] which results in decreased expression of NDUFB3 mRNA (PMID 29432896)
- [[Gasoline co-treated with isobutyl alcohol] results in increased abundance of [Particulate Matter co-treated with Polycyclic Aromatic Hydrocarbons]] which results in decreased expression of NDUFB4P12 mRNA (PMID 29432896)
- [[Gasoline co-treated with isobutyl alcohol] results in increased abundance of [Particulate Matter co-treated with Polycyclic Aromatic Hydrocarbons]] which results in decreased expression of NDUFB5 mRNA (PMID 29432896)
- [[Gasoline co-treated with isobutyl alcohol] results in increased abundance of [Particulate Matter co-treated with Polycyclic Aromatic Hydrocarbons]] which results in decreased expression of NDUFB6 mRNA (PMID 29432896)
- [[Gasoline co-treated with isobutyl alcohol] results in increased abundance of [Particulate Matter co-treated with Polycyclic Aromatic Hydrocarbons]] which results in decreased expression of NELFE mRNA (PMID 29432896)
- [[Gasoline co-treated with isobutyl alcohol] results in increased abundance of [Particulate Matter co-treated with Polycyclic Aromatic Hydrocarbons]] which results in decreased expression of NEU1 mRNA (PMID 29432896)
- [[Gasoline co-treated with isobutyl alcohol] results in increased abundance of [Particulate Matter co-treated with Polycyclic Aromatic Hydrocarbons]] which results in increased expression of NKIRAS2 mRNA (PMID 29432896)
- [[Gasoline co-treated with isobutyl alcohol] results in increased abundance of [Particulate Matter co-treated with Polycyclic Aromatic Hydrocarbons]] which results in decreased expression of NOL6 mRNA (PMID 29432896)
- [[Gasoline co-treated with isobutyl alcohol] results in increased abundance of [Particulate Matter co-treated with Polycyclic Aromatic Hydrocarbons]] which results in decreased expression of NPM3 mRNA (PMID 29432896)
- [[Gasoline co-treated with isobutyl alcohol] results in increased abundance of [Particulate Matter co-treated with Polycyclic Aromatic Hydrocarbons]] which results in increased expression of NPTX1 mRNA (PMID 29432896)
- [[Gasoline co-treated with isobutyl alcohol] results in increased abundance of [Particulate Matter co-treated with Polycyclic Aromatic Hydrocarbons]] which results in decreased expression of NSL1 mRNA (PMID 29432896)
- [[Gasoline co-treated with isobutyl alcohol] results in increased abundance of [Particulate Matter co-treated with Polycyclic Aromatic Hydrocarbons]] which results in decreased expression of NUDT2 mRNA (PMID 29432896)
- [[Gasoline co-treated with isobutyl alcohol] results in increased abundance of [Particulate Matter co-treated with Polycyclic Aromatic Hydrocarbons]] which results in decreased expression of NUFIP2 mRNA (PMID 29432896)
- [[Gasoline co-treated with isobutyl alcohol] results in increased abundance of [Particulate Matter co-treated with Polycyclic Aromatic Hydrocarbons]] which results in decreased expression of OSBP mRNA (PMID 29432896)
- [[Gasoline co-treated with isobutyl alcohol] results in increased abundance of [Particulate Matter co-treated with Polycyclic Aromatic Hydrocarbons]] which results in decreased expression of OST4 mRNA (PMID 29432896)
- [[Gasoline co-treated with isobutyl alcohol] results in increased abundance of [Particulate Matter co-treated with Polycyclic Aromatic Hydrocarbons]] which results in decreased expression of PABPC1L mRNA (PMID 29432896)
- [[Gasoline co-treated with isobutyl alcohol] results in increased abundance of [Particulate Matter co-treated with Polycyclic Aromatic Hydrocarbons]] which results in decreased expression of PAK1IP1 mRNA (PMID 29432896)
- [[Gasoline co-treated with isobutyl alcohol] results in increased abundance of [Particulate Matter co-treated with Polycyclic Aromatic Hydrocarbons]] which results in increased expression of PBDC1 mRNA (PMID 29432896)
- [[Gasoline co-treated with isobutyl alcohol] results in increased abundance of [Particulate Matter co-treated with Polycyclic Aromatic Hydrocarbons]] which results in decreased expression of PCCB mRNA (PMID 29432896)
- [[Gasoline co-treated with isobutyl alcohol] results in increased abundance of [Particulate Matter co-treated with Polycyclic Aromatic Hydrocarbons]] which results in increased expression of PDIA4 mRNA (PMID 29432896)
- [[Gasoline co-treated with isobutyl alcohol] results in increased abundance of [Particulate Matter co-treated with Polycyclic Aromatic Hydrocarbons]] which results in decreased expression of PFKFB4 mRNA (PMID 29432896)
- [[Gasoline co-treated with isobutyl alcohol] results in increased abundance of [Particulate Matter co-treated with Polycyclic Aromatic Hydrocarbons]] which results in decreased expression of PHACTR3 mRNA (PMID 29432896)
- [[Gasoline co-treated with isobutyl alcohol] results in increased abundance of [Particulate Matter co-treated with Polycyclic Aromatic Hydrocarbons]] which results in increased expression of PHLDB2 mRNA (PMID 29432896)
- [[Gasoline co-treated with isobutyl alcohol] results in increased abundance of [Particulate Matter co-treated with Polycyclic Aromatic Hydrocarbons]] which results in increased expression of PLAT mRNA (PMID 29432896)
- [[Gasoline co-treated with isobutyl alcohol] results in increased abundance of [Particulate Matter co-treated with Polycyclic Aromatic Hydrocarbons]] which results in increased expression of PLEC mRNA (PMID 29432896)
- [[Gasoline co-treated with isobutyl alcohol] results in increased abundance of [Particulate Matter co-treated with Polycyclic Aromatic Hydrocarbons]] which results in increased expression of PLK2 mRNA (PMID 29432896)
- [[Gasoline co-treated with isobutyl alcohol] results in increased abundance of [Particulate Matter co-treated with Polycyclic Aromatic Hydrocarbons]] which results in increased expression of PLXNB2 mRNA (PMID 29432896)
- [[Gasoline co-treated with isobutyl alcohol] results in increased abundance of [Particulate Matter co-treated with Polycyclic Aromatic Hydrocarbons]] which results in decreased expression of POC1A mRNA (PMID 29432896)
- [[Gasoline co-treated with isobutyl alcohol] results in increased abundance of [Particulate Matter co-treated with Polycyclic Aromatic Hydrocarbons]] which results in increased expression of POGLUT3 mRNA (PMID 29432896)
- [[Gasoline co-treated with isobutyl alcohol] results in increased abundance of [Particulate Matter co-treated with Polycyclic Aromatic Hydrocarbons]] which results in decreased expression of POLE2 mRNA (PMID 29432896)
- [[Gasoline co-treated with isobutyl alcohol] results in increased abundance of [Particulate Matter co-treated with Polycyclic Aromatic Hydrocarbons]] which results in decreased expression of POLR3K mRNA (PMID 29432896)
- [[Gasoline co-treated with isobutyl alcohol] results in increased abundance of [Particulate Matter co-treated with Polycyclic Aromatic Hydrocarbons]] which results in decreased expression of POP5 mRNA (PMID 29432896)
- [[Gasoline co-treated with isobutyl alcohol] results in increased abundance of [Particulate Matter co-treated with Polycyclic Aromatic Hydrocarbons]] which results in decreased expression of PPARGC1A mRNA (PMID 29432896)
- [[Gasoline co-treated with isobutyl alcohol] results in increased abundance of [Particulate Matter co-treated with Polycyclic Aromatic Hydrocarbons]] which results in decreased expression of PPIC mRNA (PMID 29432896)
- [[Gasoline co-treated with isobutyl alcohol] results in increased abundance of [Particulate Matter co-treated with Polycyclic Aromatic Hydrocarbons]] which results in decreased expression of PPIL3 mRNA (PMID 29432896)
- [[Gasoline co-treated with isobutyl alcohol] results in increased abundance of [Particulate Matter co-treated with Polycyclic Aromatic Hydrocarbons]] which results in increased expression of PPP1R14C mRNA (PMID 29432896)
- [[Gasoline co-treated with isobutyl alcohol] results in increased abundance of [Particulate Matter co-treated with Polycyclic Aromatic Hydrocarbons]] which results in decreased expression of PPP6R2 mRNA (PMID 29432896)
- [[Gasoline co-treated with isobutyl alcohol] results in increased abundance of [Particulate Matter co-treated with Polycyclic Aromatic Hydrocarbons]] which results in decreased expression of PPWD1 mRNA (PMID 29432896)
- [[Gasoline co-treated with isobutyl alcohol] results in increased abundance of [Particulate Matter co-treated with Polycyclic Aromatic Hydrocarbons]] which results in decreased expression of PRICKLE1 mRNA (PMID 29432896)
- [[Gasoline co-treated with isobutyl alcohol] results in increased abundance of [Particulate Matter co-treated with Polycyclic Aromatic Hydrocarbons]] which results in decreased expression of PSMB10 mRNA (PMID 29432896)
- [[Gasoline co-treated with isobutyl alcohol] results in increased abundance of [Particulate Matter co-treated with Polycyclic Aromatic Hydrocarbons]] which results in decreased expression of PSMB6 mRNA (PMID 29432896)
- [[Gasoline co-treated with isobutyl alcohol] results in increased abundance of [Particulate Matter co-treated with Polycyclic Aromatic Hydrocarbons]] which results in decreased expression of PSMG4 mRNA (PMID 29432896)
- [[Gasoline co-treated with isobutyl alcohol] results in increased abundance of [Particulate Matter co-treated with Polycyclic Aromatic Hydrocarbons]] which results in increased expression of PSTPIP2 mRNA (PMID 29432896)
- [[Gasoline co-treated with isobutyl alcohol] results in increased abundance of [Particulate Matter co-treated with Polycyclic Aromatic Hydrocarbons]] which results in increased expression of PTGES mRNA (PMID 29432896)
- [[Gasoline co-treated with isobutyl alcohol] results in increased abundance of [Particulate Matter co-treated with Polycyclic Aromatic Hydrocarbons]] which results in increased expression of PTPRE mRNA (PMID 29432896)
- [[Gasoline co-treated with isobutyl alcohol] results in increased abundance of [Particulate Matter co-treated with Polycyclic Aromatic Hydrocarbons]] which results in decreased expression of PTTG1 mRNA (PMID 29432896)
- [[Gasoline co-treated with isobutyl alcohol] results in increased abundance of [Particulate Matter co-treated with Polycyclic Aromatic Hydrocarbons]] which results in increased expression of PYCARD mRNA (PMID 29432896)
- [[Gasoline co-treated with isobutyl alcohol] results in increased abundance of [Particulate Matter co-treated with Polycyclic Aromatic Hydrocarbons]] which results in decreased expression of QRICH1 mRNA (PMID 29432896)
- [[Gasoline co-treated with isobutyl alcohol] results in increased abundance of [Particulate Matter co-treated with Polycyclic Aromatic Hydrocarbons]] which results in increased expression of RAB25 mRNA (PMID 29432896)
- [[Gasoline co-treated with isobutyl alcohol] results in increased abundance of [Particulate Matter co-treated with Polycyclic Aromatic Hydrocarbons]] which results in increased expression of RAB38 mRNA (PMID 29432896)
- [[Gasoline co-treated with isobutyl alcohol] results in increased abundance of [Particulate Matter co-treated with Polycyclic Aromatic Hydrocarbons]] which results in decreased expression of RAB8A mRNA (PMID 29432896)
- [[Gasoline co-treated with isobutyl alcohol] results in increased abundance of [Particulate Matter co-treated with Polycyclic Aromatic Hydrocarbons]] which results in increased expression of RAD23B mRNA (PMID 29432896)
- [[Gasoline co-treated with isobutyl alcohol] results in increased abundance of [Particulate Matter co-treated with Polycyclic Aromatic Hydrocarbons]] which results in increased expression of RASIP1 mRNA (PMID 29432896)
- [[Gasoline co-treated with isobutyl alcohol] results in increased abundance of [Particulate Matter co-treated with Polycyclic Aromatic Hydrocarbons]] which results in increased expression of RBCK1 mRNA (PMID 29432896)
- [[Gasoline co-treated with isobutyl alcohol] results in increased abundance of [Particulate Matter co-treated with Polycyclic Aromatic Hydrocarbons]] which results in decreased expression of RBM33 mRNA (PMID 29432896)
- [[Gasoline co-treated with isobutyl alcohol] results in increased abundance of [Particulate Matter co-treated with Polycyclic Aromatic Hydrocarbons]] which results in decreased expression of RBM5 mRNA (PMID 29432896)
- [[Gasoline co-treated with isobutyl alcohol] results in increased abundance of [Particulate Matter co-treated with Polycyclic Aromatic Hydrocarbons]] which results in decreased expression of RBMS1 mRNA (PMID 29432896)
- [[Gasoline co-treated with isobutyl alcohol] results in increased abundance of [Particulate Matter co-treated with Polycyclic Aromatic Hydrocarbons]] which results in increased expression of RER1 mRNA (PMID 29432896)
- [[Gasoline co-treated with isobutyl alcohol] results in increased abundance of [Particulate Matter co-treated with Polycyclic Aromatic Hydrocarbons]] which results in decreased expression of RFXANK mRNA (PMID 29432896)
- [[Gasoline co-treated with isobutyl alcohol] results in increased abundance of [Particulate Matter co-treated with Polycyclic Aromatic Hydrocarbons]] which results in decreased expression of RGL1 mRNA (PMID 29432896)
- [[Gasoline co-treated with isobutyl alcohol] results in increased abundance of [Particulate Matter co-treated with Polycyclic Aromatic Hydrocarbons]] which results in decreased expression of RGS17 mRNA (PMID 29432896)
- [[Gasoline co-treated with isobutyl alcohol] results in increased abundance of [Particulate Matter co-treated with Polycyclic Aromatic Hydrocarbons]] which results in increased expression of RGS20 mRNA (PMID 29432896)
- [[Gasoline co-treated with isobutyl alcohol] results in increased abundance of [Particulate Matter co-treated with Polycyclic Aromatic Hydrocarbons]] which results in increased expression of RHEB mRNA (PMID 29432896)
- [[Gasoline co-treated with isobutyl alcohol] results in increased abundance of [Particulate Matter co-treated with Polycyclic Aromatic Hydrocarbons]] which results in increased expression of RHOB mRNA (PMID 29432896)
- [[Gasoline co-treated with isobutyl alcohol] results in increased abundance of [Particulate Matter co-treated with Polycyclic Aromatic Hydrocarbons]] which results in decreased expression of RHOQ mRNA (PMID 29432896)
- [[Gasoline co-treated with isobutyl alcohol] results in increased abundance of [Particulate Matter co-treated with Polycyclic Aromatic Hydrocarbons]] which results in decreased expression of RNASET2 mRNA (PMID 29432896)
- [[Gasoline co-treated with isobutyl alcohol] results in increased abundance of [Particulate Matter co-treated with Polycyclic Aromatic Hydrocarbons]] which results in increased expression of RNF126 mRNA (PMID 29432896)
- [[Gasoline co-treated with isobutyl alcohol] results in increased abundance of [Particulate Matter co-treated with Polycyclic Aromatic Hydrocarbons]] which results in increased expression of RNF20 mRNA (PMID 29432896)
- [[Gasoline co-treated with isobutyl alcohol] results in increased abundance of [Particulate Matter co-treated with Polycyclic Aromatic Hydrocarbons]] which results in increased expression of RNH1 mRNA (PMID 29432896)
- [[Gasoline co-treated with isobutyl alcohol] results in increased abundance of [Particulate Matter co-treated with Polycyclic Aromatic Hydrocarbons]] which results in increased expression of RNU1-1 mRNA (PMID 29432896)
- [[Gasoline co-treated with isobutyl alcohol] results in increased abundance of [Particulate Matter co-treated with Polycyclic Aromatic Hydrocarbons]] which results in decreased expression of RNU6-1 mRNA (PMID 29432896)
- [[Gasoline co-treated with isobutyl alcohol] results in increased abundance of [Particulate Matter co-treated with Polycyclic Aromatic Hydrocarbons]] which results in decreased expression of RNU6-15P mRNA (PMID 29432896)
- [[Gasoline co-treated with isobutyl alcohol] results in increased abundance of [Particulate Matter co-treated with Polycyclic Aromatic Hydrocarbons]] which results in decreased expression of RNY1 mRNA (PMID 29432896)
- [[Gasoline co-treated with isobutyl alcohol] results in increased abundance of [Particulate Matter co-treated with Polycyclic Aromatic Hydrocarbons]] which results in increased expression of RPL10A mRNA (PMID 29432896)
- [[Gasoline co-treated with isobutyl alcohol] results in increased abundance of [Particulate Matter co-treated with Polycyclic Aromatic Hydrocarbons]] which results in increased expression of RPL10P9 mRNA (PMID 29432896)
- [[Gasoline co-treated with isobutyl alcohol] results in increased abundance of [Particulate Matter co-treated with Polycyclic Aromatic Hydrocarbons]] which results in decreased expression of RPL12P32 mRNA (PMID 29432896)
- [[Gasoline co-treated with isobutyl alcohol] results in increased abundance of [Particulate Matter co-treated with Polycyclic Aromatic Hydrocarbons]] which results in increased expression of RPL21P119 mRNA (PMID 29432896)
- [[Gasoline co-treated with isobutyl alcohol] results in increased abundance of [Particulate Matter co-treated with Polycyclic Aromatic Hydrocarbons]] which results in increased expression of RPL21P16 mRNA (PMID 29432896)
- [[Gasoline co-treated with isobutyl alcohol] results in increased abundance of [Particulate Matter co-treated with Polycyclic Aromatic Hydrocarbons]] which results in increased expression of RPL21P28 mRNA (PMID 29432896)
- [[Gasoline co-treated with isobutyl alcohol] results in increased abundance of [Particulate Matter co-treated with Polycyclic Aromatic Hydrocarbons]] which results in decreased expression of RPL27 mRNA (PMID 29432896)
- [[Gasoline co-treated with isobutyl alcohol] results in increased abundance of [Particulate Matter co-treated with Polycyclic Aromatic Hydrocarbons]] which results in increased expression of RPL29P11 mRNA (PMID 29432896)
- [[Gasoline co-treated with isobutyl alcohol] results in increased abundance of [Particulate Matter co-treated with Polycyclic Aromatic Hydrocarbons]] which results in decreased expression of RPL34 mRNA (PMID 29432896)
- [[Gasoline co-treated with isobutyl alcohol] results in increased abundance of [Particulate Matter co-treated with Polycyclic Aromatic Hydrocarbons]] which results in increased expression of RPL36AP37 mRNA (PMID 29432896)
- [[Gasoline co-treated with isobutyl alcohol] results in increased abundance of [Particulate Matter co-treated with Polycyclic Aromatic Hydrocarbons]] which results in increased expression of RPL6P27 mRNA (PMID 29432896)
- [[Gasoline co-treated with isobutyl alcohol] results in increased abundance of [Particulate Matter co-treated with Polycyclic Aromatic Hydrocarbons]] which results in decreased expression of RPL7P22 mRNA (PMID 29432896)
- [[Gasoline co-treated with isobutyl alcohol] results in increased abundance of [Particulate Matter co-treated with Polycyclic Aromatic Hydrocarbons]] which results in decreased expression of RPP25L mRNA (PMID 29432896)
